Organism: Homo sapiens

Steps in order:

Step 1: Recruitment of U7 snRNP:ZFP100 complex to the Histone Pre-mRNA
The U7 snRNP. This particle contains the U7 snRNA, the smallest of the snRNAs which varies from 57-70 nts long depending on the species. The 5’ end of U7 snRNA binds to a sequence 3’ of the stemloop, termed the histone downstream element (HDE). There are a number of proteins found in the U7 snRNP. There are 7 Sm proteins, as are present in the spliceosomal snRNP. Five of these proteins are the same as ones found in the spliceosomal snRNPs and there are 2, Lsm10 and Lsm11 that are unique to U7 snRNP.
Inputs: Capped Intronless Histone pre-mRNA:CBC complex + U7 snRNP:ZNF473
Outputs: Capped Intronless Histone pre-mRNA:CBC:ZFP100 Complex
Location: nucleoplasm
Where:
  Capped Intronless Histone pre-mRNA:CBC complex = complex of Intronless Histone pre-mRNA, Cap Binding Complex (CBC)
  Cap Binding Complex (CBC) = complex of NCBP2, NCBP1
  U7 snRNP:ZNF473 = complex of U7 snRNP-specific Sm core complex, ZNF473
  U7 snRNP-specific Sm core complex = complex of LSM10, SNRPB, SNRPE, SNRPG, LSM11, SNRPD3, SNRPF, U7 snRNA
  Capped Intronless Histone pre-mRNA:CBC:ZFP100 Complex = complex of Capped Intronless Histone pre-mRNA:CBC complex, U7 snRNP:ZNF473
PMID: 3022153
Follows, from another pathway: Recognition and binding of the mRNA cap by the cap-binding complex
Followed by: step 2

Step 2: Cleavage of the 3'-end of the Histone Pre-mRNA
Processing is initiated once the U7 snRNP is loaded onto the pre-mRNA. The pre-mRNA HDE makes base-pairing contacts with the 5”² end of U7 snRNA. Binding of the U7 snRNP to the pre-mRNA is stabilized by interactions between a U7 snRNP protein, hZFP100 and other trans-acting factors, including the factor that catalyzes the cleavage reaction, which have yet to be defined. The cleavage occurs in the presence of EDTA as does the cleavage reaction in polyadenylation, it is likely that this reaction is catalyzed by a protein. There may well be additional proteins associated with the U7 snRNP, since the in vitro processing occurs in the absence of SLBP, it is possible that all the other factors required for processing are associated with the active form of the U7 snRNP.
Inputs: Capped Intronless Histone pre-mRNA:CBC:ZFP100 Complex
Outputs: U7 snRNP:ZNF473 + Mature intronless transcript derived Histone pre-mRNA:CBC complex
Location: nucleoplasm
Where:
  Mature intronless transcript derived Histone pre-mRNA:CBC complex = complex of Mature Intronless transcript derived Histone mRNA, Cap Binding Complex (CBC)
PMID: 8479907
Leads on, in another pathway, to: Docking of Mature Histone mRNA complex:TAP at the NPC

Genes (10): LSM10, LSM11, NCBP1, NCBP2, SNRPB, SNRPD3, SNRPE, SNRPF, SNRPG, ZNF473

These steps make up the pathway: SLBP independent Processing of Histone Pre-mRNAs
Reactome R-HSA-111367; GO: mRNA metabolic process (GO:0016071)

Part of: Processing of Capped Intronless Pre-mRNA

This class of mRNAs is expressed from genes that lack introns yet the transcripts end in polyA tails. These tails are formed by a mechanism similar to that for pre-mRNAs containing introns. It is believed that there is a cis-element that replaces the 3' splice site that normally serves to activate polyadenylation of intron containing pre-mRNAs.